Ortholog: N,N-dimethylglycine/sarcosine dehydrogenase ferredoxin subunit
KEGG ortholog K21834
Symbol: dgcB

[Reactions catalysed]
* N,N-Dimethylglycine + 2 Oxidized ferredoxin + H2O <=> Sarcosine + Formaldehyde + 2 Reduced ferredoxin + 2 H+ (R13028)
* Sarcosine + 2 Oxidized ferredoxin + H2O <=> Glycine + Formaldehyde + 2 Reduced ferredoxin + 2 H+ (R13029)

[Pathways]
* Glycine, serine and threonine metabolism (map00260)
* Metabolic pathways (map01100)

[Modules]
* Betaine degradation, bacteria, betaine => pyruvate (M00975)

[Genes in model organisms]
* Pseudomonas aeruginosa PAO1: dgcB

[Cross-references]
* COG: COG0247

[References]
* Wargo MJ et al. Identification of two gene clusters and a transcriptional regulator required for Pseudomonas aeruginosa glycine betaine catabolism. J Bacteriol 190:2690-9 (2008) doi:10.1128/JB.01393-07
* Yang T et al. Role of N,N-Dimethylglycine and Its Catabolism to Sarcosine in Chromohalobacter salexigens DSM 3043. Appl Environ Microbiol 86:e01186-20 (2020) doi:10.1128/AEM.01186-20
